MACROD1: pathway-derived functional interactions
Reactome functional interaction network. Organism: Homo sapiens.

- MACROD1 is acted on by [expression control] MYC.